Transcriptional regulator URE2 (URE2, UniProt P23202)

Organism: Saccharomyces cerevisiae S288C

Reactions it takes part in:
URE2–GLN3 => Nitrogen regulatory protein GLN3 + Transcriptional regulator URE2 + Phosphate; catalysed by Serine/threonine-protein phosphatase PP1-1

Function:
Plays an important role in nitrogen catabolite repression. Down-regulates the expression of many genes involved in nitrogen utilization by inhibiting the GATA transcriptional activators GLN3 and GAT1. Under good nitrogen conditions, binds to the phosphorylated forms of GLN3 and GAT1 and sequesters them in the cytoplasm, preventing transcription of genes expressed upon nitrogen limitation. Is also an atypical glutaredoxin without a catalytical cysteine residue. Has glutathione peroxidase and thiol:disulfide oxidoreductase activities in both native and fibrillar form. Also shows insulin disulfide reductase and dehydroascorbic acid reductase (DHAR) actvites.